EC 2.1.3.6, putrescine carbamoyltransferase (SABIO-RK enzyme)
Other names: putrescine synthase; carbamoyl-phosphate:putrescine carbamoyltransferase; PTCase; putrescine transcarbamylase
Class: Transferases > Transferring one-carbon groups > Carboxyl- and carbamoyltransferases

Reactions measured:
- Carbamoyl phosphate + Putrescine <-> Phosphate + N-Carbamoylputrescine
- Carbamoyl phosphate + Cadaverine <-> Phosphate + N-Carbamoylcadaverine
- Carbamoyl phosphate + Spermidine <-> Phosphate + N-Carbamoylspermidine
- Carbamoyl phosphate + Spermine <-> Phosphate + N-Carbamoylspermine
- Carbamoyl phosphate + 1,6-Diaminohexane <-> Phosphate + N-Carbamoyl-1,6-diaminohexane
- Carbamoyl phosphate + 1,3-Diaminopropane <-> Phosphate + N-Carbamoyl-1,3-diaminopropane
- N-Carbamoylputrescine + Arsenate <-> Putrescine + Carbamoyl arsenate
- L-Ornithine + Carbamoyl phosphate <-> Phosphate + L-Citrulline